Pathway figure: Organoids as a Model System for Studying Notch Signaling in Intestinal Epithelial Homeostasis and Intestinal Cancer
Paper: Organoids as a Model System for Studying Notch Signaling in Intestinal Epithelial Homeostasis and Intestinal Cancer. Yingtong Dou, et al. Am J Pathol. 2022 Oct;192(10):1347-1357. PMC9552028, F1
Candidate Homo sapiens genes, from OCR of the figure and alias matching: ADAM10, HES1, ATOH1

Caption: Intestinal organoid cultures and the epithelial Notch signaling pathway. A: Scheme of intestinal stem cells derived from intestinal crypts developing into Matrigel-embedded organoid cultures. B: Scheme of Notch signaling pathway activation that is essential for intestinal niche homeostasis. (Figure generated with BioRender.com, Cleveland, OH.) ADAM, a disintegrin and metalloprotease; Atoh, atonal homolog; Co-A, coactivator; Co-R, corepresssor; Hes1, helix-loop-helix transcriptional factor; MAML, Mastermind-like coactivator; NECD, extracellular domain; NICD, intracellular domain; RBPJ, recombination signal binding protein for immunoglobulin kappa J region.
